a neolactoside VI(3)-alpha-NeuNAc-nLc6Cer + GDP-beta-L-fucose = a neolactoside VI(3)-alpha-NeuAc,V(3)-alphaFuc-nLc6Cer + GDP + H(+)
Rhea reaction RHEA:48356

Participants:
- a neolactoside VI(3)-alpha-NeuNAc-nLc6Cer [α-N-Neu5Ac-(2→3)-β-D-Gal-(1→4)-β-D-GlcNAc-(1→3)-β-D-Gal-(1→4)-β-D-GlcNAc-(1→3)-β-D-Gal-(1→4)-β-D-Glc-(1↔1')-Cer(1−)]: CHEBI:90339; formula C55H89N4O41R2, charge -1; SMILES *C(=O)N[C@@H](CO[C@@H]1O[C@H](CO)[C@@H](O[C@@H]2O[C@H](CO)[C@H](O)[C@H](O[C@@H]3O[C@H](CO)[C@@H](O[C@@H]4O[C@H](CO)[C@H](O)[C@H](O[C@@H]5O[C@H](CO)[C@@H](O[C@@H]6O[C@H](CO)[C@H](O)[C@H](O[C@]7(C(=O)[O-])C[C@H](O)[C@@H](NC(C)=O)[C@H]([C@H](O)[C@H](O)CO)O7)[C@H]6O)[C@H](O)[C@H]5NC(C)=O)[C@H]4O)[C@H](O)[C@H]3NC(C)=O)[C@H]2O)[C@H](O)[C@H]1O)[C@@H](*)O
- GDP-beta-L-fucose [GDP-β-L-fucose(2−)]: CHEBI:57273; formula C16H23N5O15P2, charge -2; SMILES C[C@@H]1O[C@H](OP(=O)([O-])OP(=O)([O-])OC[C@H]2O[C@@H](n3cnc4c(=O)[nH]c(N)nc43)[C@H](O)[C@@H]2O)[C@@H](O)[C@H](O)[C@@H]1O
- a neolactoside VI(3)-alpha-NeuAc,V(3)-alphaFuc-nLc6Cer [α-N-Neu5Ac-(2→3)-β-D-Gal-(1→4)-[α-L-Fuc-(1→3)]-β-D-GlcNAc-(1→3)-β-D-Gal-(1→4)-β-D-GlcNAc-(1→3)-β-D-Gal-(1→4)-β-D-Glc-(1↔1')-Cer(1−)]: CHEBI:90336; formula C61H99N4O45R2, charge -1; SMILES *C(=O)N[C@@H](CO[C@@H]1O[C@H](CO)[C@@H](O[C@@H]2O[C@H](CO)[C@H](O)[C@H](O[C@@H]3O[C@H](CO)[C@@H](O[C@@H]4O[C@H](CO)[C@H](O)[C@H](O[C@@H]5O[C@H](CO)[C@@H](O[C@@H]6O[C@H](CO)[C@H](O)[C@H](O[C@]7(C(=O)[O-])C[C@H](O)[C@@H](NC(C)=O)[C@H]([C@H](O)[C@H](O)CO)O7)[C@H]6O)[C@H](O[C@@H]6O[C@@H](C)[C@@H](O)[C@@H](O)[C@@H]6O)[C@H]5NC(C)=O)[C@H]4O)[C@H](O)[C@H]3NC(C)=O)[C@H]2O)[C@H](O)[C@H]1O)[C@@H](*)O
- GDP [GDP(3−)]: CHEBI:58189; formula C10H12N5O11P2, charge -3; SMILES Nc1nc2c(ncn2[C@@H]2O[C@H](COP(=O)([O-])OP(=O)([O-])[O-])[C@@H](O)[C@H]2O)c(=O)[nH]1
- H(+) [hydron]: CHEBI:15378; formula H, charge 1; SMILES [H+]
Reaction SMILES (left to right): *C(=O)N[C@@H](CO[C@@H]1O[C@H](CO)[C@@H](O[C@@H]2O[C@H](CO)[C@H](O)[C@H](O[C@@H]3O[C@H](CO)[C@@H](O[C@@H]4O[C@H](CO)[C@H](O)[C@H](O[C@@H]5O[C@H](CO)[C@@H](O[C@@H]6O[C@H](CO)[C@H](O)[C@H](O[C@]7(C(=O)[O-])C[C@H](O)[C@@H](NC(C)=O)[C@]([H])([C@H](O)[C@H](O)CO)O7)[C@H]6O)[C@H](O)[C@H]5NC(C)=O)[C@H]4O)[C@H](O)[C@H]3NC(C)=O)[C@H]2O)[C@H](O)[C@H]1O)[C@@H](*)O.C[C@@H]1O[C@H](OP(=O)([O-])OP(=O)([O-])OC[C@H]2O[C@@H](N3/C=N\C4=C3N=C(N)NC4=O)[C@H](O)[C@@H]2O)[C@@H](O)[C@H](O)[C@@H]1O>>*C(=O)N[C@@H](CO[C@@H]1O[C@H](CO)[C@@H](O[C@@H]2O[C@H](CO)[C@H](O)[C@H](O[C@@H]3O[C@H](CO)[C@@H](O[C@@H]4O[C@H](CO)[C@H](O)[C@H](O[C@@H]5O[C@H](CO)[C@@H](O[C@@H]6O[C@H](CO)[C@H](O)[C@H](O[C@]7(C(=O)[O-])C[C@H](O)[C@@H](NC(C)=O)[C@]([H])([C@H](O)[C@H](O)CO)O7)[C@H]6O)[C@H](O[C@@H]6O[C@@H](C)[C@@H](O)[C@@H](O)[C@@H]6O)[C@H]5NC(C)=O)[C@H]4O)[C@H](O)[C@H]3NC(C)=O)[C@H]2O)[C@H](O)[C@H]1O)[C@@H](*)O.NC1=NC2=C(N=CN2[C@@H]2O[C@H](COP(=O)([O-])OP(=O)([O-])[O-])[C@@H](O)[C@H]2O)C(=O)N1.[H+]
Status: approved, chemically balanced.
General form of 1 reaction(s):
- a neolactoside VI(3)-alpha-NeuNAc-nLc6Cer(d18:1(4E)) + GDP-beta-L-fucose = a neolactoside VI(3)-alpha-NeuAc,V(3)-alpha-Fuc-nLc6Cer(d18:1(4E)) + GDP + H(+) (RHEA:83515)

Enzymes curated in Swiss-Prot (8 proteins, 7 organisms):
- Homo sapiens (Human): FUT6, 4-galactosyl-N-acetylglucosaminide 3-alpha-L-fucosyltransferase FUT6 (P51993; physiological direction left-to-right; experimental; PMID:17604274); FUT7, Alpha-(1,3)-fucosyltransferase 7 (Q11130; physiological direction left-to-right; experimental; PMID:9299472)
- Bos taurus (Bovine): FUT7, Alpha-(1,3)-fucosyltransferase 7 (G3MZR2; physiological direction left-to-right; by similarity)
- Gorilla gorilla gorilla (Western lowland gorilla): FUT6, 4-galactosyl-N-acetylglucosaminide 3-alpha-L-fucosyltransferase FUT6 (Q8HYJ6; physiological direction left-to-right; by similarity)
- Mus musculus (Mouse): Fut7, Alpha-(1,3)-fucosyltransferase 7 (Q11131; physiological direction left-to-right; by similarity)
- Pan troglodytes (Chimpanzee): FUT6, 4-galactosyl-N-acetylglucosaminide 3-alpha-L-fucosyltransferase FUT6 (P56434; physiological direction left-to-right; by similarity)
- Pongo pygmaeus (Bornean orangutan): FUT6, 4-galactosyl-N-acetylglucosaminide 3-alpha-L-fucosyltransferase FUT6 (Q9GKU6; physiological direction left-to-right; by similarity)
- Rattus norvegicus (Rat): Fut7, Alpha-(1,3)-fucosyltransferase 7 (Q712G6; physiological direction left-to-right; by similarity)

Literature: PMID:9299472, PMID:17604274
